RIMS2 (regulating synaptic membrane exocytosis 2)
Signalling relations curated in SPIKE. Organism: Homo sapiens.

Interacts with: NCK1 [PMID 17474147]; SLK [PMID 17474147]; GRB2 [PMID 17474147]; RAPGEF4 (IP) [PMID 16713569]; FYN [PMID 17474147]